Organism: Coprothermobacter proteolyticus (strain ATCC 35245 / DSM 5265 / OCM 4 / BT)

Sub-pathway: 7,8-dihydroneopterin triphosphate from GTP
Step 1 of 1: GTP cyclohydrolase FolE2, gene folE2 (COPRO5265_0095), UniProt B5Y6R9, EC 3.5.4.16
  GTP + H2O = 7,8-dihydroneopterin 3'-triphosphate + formate + H(+) [RHEA:17473]
  Function: Converts GTP to 7,8-dihydroneopterin triphosphate.
  Evidence for the pathway: by sequence model

Pathway: 7,8-dihydroneopterin triphosphate biosynthesis (cofactor biosynthesis) in Coprothermobacter proteolyticus (strain ATCC 35245 / DSM 5265 / OCM 4 / BT).
